Organism: Staphylococcus aureus (strain N315)

Sub-pathway: deamido-NAD(+) from nicotinate D-ribonucleotide
Step 1 of 1: Probable nicotinate-nucleotide adenylyltransferase, gene nadD (SA1422), UniProt P65502, EC 2.7.7.18
  nicotinate beta-D-ribonucleotide + ATP + H(+) = deamido-NAD(+) + diphosphate [RHEA:22860]
  Evidence for the pathway: by sequence model

Sub-pathway: NAD(+) from deamido-NAD(+) (ammonia route)
Step 1 of 1: NH(3)-dependent NAD(+) synthetase, gene nadE (SA1728), UniProt P99150, EC 6.3.1.5
  deamido-NAD(+) + NH4(+) + ATP = AMP + diphosphate + NAD(+) + H(+) [RHEA:21188]
  Function: Catalyzes the ATP-dependent amidation of deamido-NAD to form NAD. Uses ammonia as a nitrogen source.
  Evidence for the pathway: by sequence model

Pathway: NAD(+) biosynthesis (cofactor biosynthesis) in Staphylococcus aureus (strain N315).
